L-proline biosynthesis in Photobacterium profundum (strain SS9)

Class: Amino-acid biosynthesis

Sub-pathway: L-glutamate 5-semialdehyde from L-glutamate
Step 1 of 2: Glutamate 5-kinase, gene proB (PBPRA0839), UniProt Q6LTX3, EC 2.7.2.11
  L-glutamate + ATP = L-glutamyl 5-phosphate + ADP [RHEA:14877]
  Location: Cytoplasm
  Evidence for the pathway: by sequence model
Step 2 of 2: Gamma-glutamyl phosphate reductase, gene proA (PBPRA0840), UniProt Q6LTX2, EC 1.2.1.41
  L-glutamate 5-semialdehyde + phosphate + NADP(+) = L-glutamyl 5-phosphate + NADPH + H(+) [RHEA:19541]
  Location: Cytoplasm
  Evidence for the pathway: by sequence model
